Lt1 (MGI:MGI:1100855)
Organism: Mus musculus
Type: Gene Ontology causal activity model

Annotated activities:
- Lt1 acts causally upstream of or within locomotory behavior [mutant phenotype: PMID 15140011]
- Lt1 acts causally upstream of or within cerebellar Purkinje cell layer development (results in development of cerebellum) [mutant phenotype: PMID 15140011]